A lipid-related gene of Macaca mulatta (LIPID MAPS Proteome Database).

KEGG pathways: Retrograde endocannabinoid signaling
GO function: N-acylphosphatidylethanolamine-specific phospholipase D activity (IEA); zinc ion binding (IEA)
GO component: extracellular vesicular exosome (IEA)
Domains: Beta-lactamase-like; N-acyl-phosphatidylethanolamine-hydrolysing phospholipase D

Together, these records describe NAPEPLD, N-acyl phosphatidylethanolamine phospholipase D (Macaca mulatta).